Candidate Homo sapiens genes, from OCR of the figure and alias matching: ANGPT1, ANGPT2, ANGPT4, AREG, BDNF, CSF1, EFNA1, EFNA2, EFNA3, EFNA4, EFNA5, EGF, EREG, FGF1, FGF10, FGF16, FGF17, FGF18, FGF19, FGF2, FGF20, FGF21, FGF22, FGF23, FGF3, FGF4, FGF5, FGF6, FGF7, FGF8, FGF9, FLT3LG, HGF, IGF1, IGF2, INS, KITLG, NGF, NTF3, NTF4, PDGFA, PDGFB, PDGFC, PDGFD, PGF, TGFA, VEGFA, VEGFB, VEGFC, VEGFD, GNAO1, GNAI1, GNAI2, GNAI3, GNAT1, GNAT2, GNAT3, GNAZ, GNAS, GNAL, GNAQ, GNA11, GNA14, GNA15, GNA12, GNA13, ITGA1, ITGA10, ITGA11, ITGA2, ITGA2B, ITGA3, ITGA4, ITGA5, ITGA6, ITGA7, ITGA8, ITGA9, ITGAD, ITGAE, ITGAL, ITGAM, ITGAV, ITGAX, ITGB1, ITGB2, ITGB3, ITGB4, ITGB5, ITGB6, ITGB7, ITGB8, ITGBL1, PIK3CA, PIK3CB, PIK3CD, PIK3CG, PIK3R3, PIK3R4, PIK3R5, PIK3R6, PIK3R1, PIK3R2, MAPK1, MAPK3, MAPK11, MAPK12, MAPK13, MAPK14, MAPK8, MAPK9, MAPK10, RHO, RHOD, RHOA, RHOB, RHOC, PNMA2, RPS4X, AGER, CD14, CD163, CD163L1, CD207, CD209, CD36, CD68, CLEC7A, COLEC12, CXCL16, LY75, MARCO, MEGF10, MRC1, MSR1, OLR1, SCARA3, SCARA5, SCARB1, SCARB2, SCARF1, SCARF2, SSC4D, SSC5D, STAB1, STAB2, COL6A1, COL6A2, COL6A3, COL6A5, COL6A6, COL7A1, COL8A1, COL8A2, COL9A1, COL9A2, COL9A3, COL10A1, COL11A1, COL11A2, COL12A1, COL13A1, COL14A1, COL15A1, COL16A1, COL17A1, COL18A1, COL19A1, COL20A1, COL21A1, COL22A1, COL23A1, COL24A1, COL25A1, COL26A1, COL27A1, COL28A1, COL1A1, COL1A2, COL4A1, COL4A2, COL4A3, COL4A4, COL4A5, COL4A6, COL5A1, COL5A2, COL5A3

Caption: Schematic representation of scar healing mechanism. (A) After skin injury, various stimuli activate intracellular scar formation related signal pathway. The signal cascades activate transcription factors that translocate into the nucleus and activate mechanically regulated genes. (B) Schematic diagram of wound scar healing. (a) Neutrophils, macrophages and mastocytes migrate into the wound by extravasation from nearby vessels and cause excessive inflammation. (b) Excessive angiogenesis in wound scar healing. (c) Fibroblasts activate into myofibroblasts. (d) ECM remodelling to form scars. Figure 1 was drawn by authors in Adobe Illustrator 2023
Paper: Advances in Tissue Engineering and Biomaterials for Minimizing Wound Scarring: Current Status and Future Challenges. Tingting Weng, et al. J Funct Biomater. 2026 Jan;17(1). PMC12842120, F1
Pathway figure: Scar healing mechanism
